Kinetic measurements of one enzymatic reaction
Porphyromonas gingivalis: protein-arginine deiminase (EC 3.5.3.15), PG_1424 (Q9RQJ2). Source: Purification, characterization, and sequence analysis of a potential virulence factor from Porphyromonas gingivalis, peptidylarginine deiminase (PMID 10377098).
  - forward direction; cofactor Riboflavin-5-phosphate, FAD; pH 8, 37 °C; Vmax/Km(N-Benzoyl-L-arginine ethyl ester) 0.001667 l g^-1 s^-1, concentration(FAD) 2.5e-05 M, Vmax 1.5e-06 mol s^-1 g^-1, Km(N-Benzoyl-L-arginine ethyl ester) 0.000874 M, concentration(Riboflavin-5-phosphate) 2.5e-05 M

Reaction: H2O + N-Benzoyl-L-arginine ethyl ester <-> NH3 + N-Benzoyl-L-citrulline ethyl ester (SABIO-RK)
MetaNetX Reaction: MNXR172397